Mitochondrial phosphate carrier deficiency
KEGG disease H01348
Category: Inherited metabolic disorder, Mitochondrial disease

Mitochondrial phosphate carrier deficiency (MPCD) is a novel disorder of oxidative phosphorylation caused by mutation in the SLC25A3 gene. The mitochondrial phosphate carrier SLC25A3 transports inorganic phosphate into the mitochondrial matrix, which is essential for the aerobic synthesis of adenosine triphosphate (ATP). The patients present with severe neonatal lactic acidosis, hypertrophic cardiomyopathy and generalised muscular hypotonia.

## Genes
  SLC25A3 (solute carrier family 25 member 3)

## Parent group
  Mitochondrial disease

## Classification
  Human diseases in ICD-11 classification > 05 Endocrine, nutritional or metabolic diseases > Metabolic disorders > Inborn errors of metabolism > 5C53  Inborn errors of energy metabolism

## Cross-references
  ICD-11: 5C53.30
  MeSH: C563665
  OMIM: 610773

## References
  Mayr JA et al. Mitochondrial phosphate-carrier deficiency: a novel disorder of oxidative phosphorylation. Am J Hum Genet 80:478-84 (2007) doi:10.1086/511788
  Mayr JA et al. Deficiency of the mitochondrial phosphate carrier presenting as myopathy and cardiomyopathy in a family with three affected children. Neuromuscul Disord 21:803-8 (2011) doi:10.1016/j.nmd.2011.06.005
